MNXR137344: Peroxisomal 2,4-dienoyl-CoA reductase SPS19

Reaction: trans-2-C161-CoA (MNXM13073) + NADPH (MNXM738702) = trans-3-C16-CoA (MNXM13090) + NADP(+) (MNXM5)
Not balanced or not checked.
Compounds:
- trans-2-C161-CoA (MNXM13073; seedM:cpd16835)
- NADPH (MNXM738702; chebi:57783), C21H26N7O17P3, charge -4, SMILES NC(=O)C1=CN([C@@H]2O[C@H](COP(=O)([O-])OP(=O)([O-])OC[C@H]3O[C@@H](N4C=NC5=C4N=CN=C5N)[C@H](OP(=O)([O-])[O-])[C@@H]3O)[C@@H](O)[C@H]2O)C=CC1
- trans-3-C16-CoA (MNXM13090; seedM:cpd16845)
- NADP(+) (MNXM5; chebi:58349), C21H25N7O17P3, charge -3, SMILES NC(=O)C1=CC=C[N+]([C@@H]2O[C@H](COP(=O)([O-])OP(=O)([O-])OC[C@H]3O[C@@H](N4C=NC5=C4N=CN=C5N)[C@H](OP(=O)([O-])[O-])[C@@H]3O)[C@@H](O)[C@H]2O)=C1

The same reaction in each source database:
- ModelSEED rxn13087 (Peroxisomal 2,4-dienoyl-CoA reductase SPS19; 2,4-dienoyl-CoA reductase SPS19; SPS19_1): NADPH + H+ + trans-2-C161-CoA = NADP + trans-3-C16-CoA
